Organism: Mus musculus
Source: CORUM 5.0

Subunits:
- Dmap1
- Dnmt1
- Hdac2

Complex: DNMT1-HDAC2-DMAP1 complex